alkane biosynthesis II

Source: MetaCyc pathway diagram

Identifier: PWY-7033

Processes:
1. coenzyme A + ATP + a long-chain fatty acid => AMP + a long-chain acyl-CoA + diphosphate
   catalysed by: AT2G47240; FATP-2 [peroxisomal membrane]; LACS 1 [endoplasmic reticulum membrane] (needs or is activated by Mg2+ [endoplasmic reticulum membrane]) (inhibited by triacsin C [endoplasmic reticulum membrane], 5,8,11,14-icosatetraynoate [endoplasmic reticulum membrane]); AT4G11030; medium-chain acyl-CoA synthetase [peroxisomal membrane]; long-chain-fatty-acid—CoA ligase; long-chain acyl-CoA synthetase 9 [plastid envelope]; long-chain acyl-CoA synthetase 6 [peroxisome]; AT4G23850; long-chain-fatty-acid--CoA ligase 1; long-chain acyl-CoA synthetase 7 [peroxisome]; AT2G04350; AT1G64400
2. H+ + NADH + a long-chain acyl-CoA => NAD+ + coenzyme A + a long-chain aldehyde
   catalysed by: acyl-CoA reductase (NADH)
3. a long-chain aldehyde => CO + an alkane
   catalysed by: aldehyde decarbonylase; aldehyde decarbonylase (needs or is activated by a phosphatidylcholine, Cu2+) (inhibited by dithioerythritol, NADPH, O2, o-phenanthroline)
